PRKCB (Homo sapiens): relations recorded in PhosphoSitePlus

PRKCB changes the state of AKT1 [PMID 8978681, 9228007, 9445477, 9690513, 9722592, 10377409 and 1347 more].
PRKCB controls phosphorylation of ACSL4 [PMID 35027735]; AKT1 [PMID 8978681, 9228007, 9445477, 9690513, 9722592, 10377409 and 1346 more]; ANXA1 [PMID 19428336]; ANXA2 [PMID 2946940, 11106498, 12962548, 18212344, 18412141, 18491316 and 29 more]; ATF2 [PMID 19176525]; C5AR1 [PMID 7642584, 10636859, 12464600, 17145764]; CFLAR [PMID 19343040, 27251275]; CHAT [PMID 12486117, 15381704]; CLDN1 [PMID 31398894]; DAB2 [PMID 10542228, 11812785, 15280374, 23186163, 24719451]; EIF3A [PMID 17322308, 21406692, 21983960, 30012863]; EIF4G1 [PMID 30012863, 30012864]; EIF6 [PMID 14654845, 18669648, 21665150, 21712546, 21983960, 25850435 and 1 more]; EPB41 [PMID 15611095, 21542582]; EPHA2 [PMID 18669648, 20736484, 21712546, 22424773, 22617229, 23186163 and 6 more]; FCER1G [PMID 20058876, 20166139, 23911959, 24275569, 24670416, 24719451 and 2 more]; FUS [PMID 10913197]; GHRL [PMID 18343535]; GRN [PMID 26005049]; GSK3A [PMID 10716737, 11035810, 11085518, 11254732, 11289110, 11331582 and 92 more]; GSK3B [PMID 7980435, 8985174, 9722592, 10716737, 11035810, 11254732 and 341 more]; H3C1 [PMID 20190764, 20228790, 25482560, 25553095, 28784805]; H3C10 [PMID 20190764, 20228790, 25482560, 25553095, 28784805]; H3C11 [PMID 20190764, 20228790, 25482560, 25553095, 28784805]; H3C12 [PMID 20190764, 20228790, 25482560, 25553095, 28784805].
PRKCB controls phosphorylation of H3C2 [PMID 20190764, 20228790, 25482560, 25553095, 28784805]; H3C3 [PMID 20190764, 20228790, 25482560, 25553095, 28784805]; H3C4 [PMID 20190764, 20228790, 25482560, 25553095, 28784805]; H3C6 [PMID 20190764, 20228790, 25482560, 25553095, 28784805]; H3C7 [PMID 20190764, 20228790, 25482560, 25553095, 28784805]; H3C8 [PMID 20190764, 20228790, 25482560, 25553095, 28784805]; IBTK [PMID 21482705, 23186163, 23749302, 24719451, 27251275]; ILF3 [PMID 18097023, 20870937]; IRS1 [PMID 14583092, 15516986, 16129678, 16611834, 17360977, 20594869 and 8 more]; ITGB2 [PMID 11700305, 12682249, 16301335, 17107954, 18550856, 23001012 and 5 more]; KCNC4 [PMID 7993631, 9649584, 21712546]; KCNE1 [PMID 21699843, 29452158, 32833978, 33373586]; KIR3DL1 [PMID 17911614]; KLHL3 [PMID 25313067, 26435498, 27727489, 27942049, 30718414]; LIN28B [PMID 33107691]; LMNB1 [PMID 8034666, 8463284, 8663071, 18669648, 20068231, 20164059 and 14 more]; MAPT [PMID 7706316, 9108484, 9614189, 10090741, 11104762, 17562708 and 6 more]; MARCKS [PMID 1650359, 9808756, 11120772, 11162562, 16116087, 16674116 and 29 more]; MCU [PMID 26341627, 32499574]; MFN1 [PMID 30659190]; MSX2 [PMID 22633971]; MYH9 [PMID 1899200, 9545325, 17567956, 21316371, 23312004, 24719451 and 5 more]; NCF1 [PMID 7657821, 8089108, 8626435, 9857051, 10559253, 11145703 and 35 more]; NOX5 [PMID 17164239, 21297032, 21642394, 24505490, 24992705]; OCLN [PMID 19125584, 19478092, 21757728, 22438576, 27423695, 31073629 and 1 more].
PRKCB controls phosphorylation of ORAI1 [PMID 20534587, 23144458, 31036819, 31652779, 35805121]; PIK3CG [PMID 23824069]; PPARA [PMID 15131257]; PRKAA1 [PMID 16083285, 18088087, 18669648, 18691976, 19369195, 19376078 and 21 more]; PTPN11 [PMID 11781100, 17287340, 19574224, 20053726, 20686112, 21712546 and 3 more]; RAB11A [PMID 22188018, 28696251]; RPS6KB2 [PMID 12529391]; SHC1 [PMID 17924679, 18669648, 18707149, 19651622, 20815410, 21406692 and 15 more]; SNAP25 [PMID 8662851, 10965039, 12164783, 12459461, 15277518, 16978778 and 1 more]; STMN1 [PMID 1737801, 7775478, 7925472, 8125092, 8144611, 8245003 and 116 more]; SYT6 [PMID 16111671]; TP73 [PMID 19158275]; TRPM8 [PMID 32290846]; TRPV1 [PMID 24920628]; TRPV6 [PMID 19805577]; TYR [PMID 10347209].
PRKCB has its phosphorylation controlled by BLVRA [PMID 17192257, 17227757, 17494752, 18452278, 18669648, 18691976 and 23 more]; MTOR [PMID 15314172, 17504762, 18088087, 22521536, 23186163, 23312004 and 6 more]; PDPK1 [PMID 8903320, 9888881, 9889098, 10327068, 11805327, 12840507 and 29 more].